Automatic matches of the figure's words to Homo sapiens gene names (unchecked): GSK3B, SMAD2, SMAD3, STAT3, MTOR, CCL20, CXCL5, CXCL6, CXCL1, IL11RA, ELK1, ATF2, CTNNB1

Caption: Activation of the IL-11 autocrine loop: TGF-β acts on the TGF-β receptor on the cell membrane, phosphorylating Smad2/3 in the cytoplasm. p-Smad2/3 enters the nucleus to promote IL-11 gene transcription. IL-11 activated the ERM1/2 pathway downstream of gp130, and p-ERK1/2 promoted the phosphorylation of Smad2/3. IL-11 activates the JAK2/STAT3 signaling pathway: IL-11 activates gp130 to phosphorylate JAK2 on the cell membrane, and p-JAK2 aggregates and phosphorylates STAT3 in the cytoplasm. p-STAT3 can enter the nucleus and promote the entry of IL-8, IL-6, MCP1, CCL20, IL-18, CXCL1/5/6 and HIF-α. HIF-α can activate EMT-related genes. p-STAT3 can also affect the oxidative stress response in mitochondria and promote cell senescence. IL-11 activates the MEK/ERK1/2 signaling pathway: gp130 phosphorylates ERK1/2 in the cytoplasm. p-ERK1/2 promotes an increase in p90RSK, and both can inhibit LKB1 in the cytoplasm and regulate AMPK/MTOR to affect cell senescence. p-ERK1/2 and p90RSK promote GSK3β phosphorylation, resulting in increased Snail and β-catenin protein levels in the cytoplasm and promoting mesenchymal transition. IL-11 and the PI3K/AKT signaling pathway: IL-11 activates PI3K downstream of gp130, increases the Akt content, promotes GSK3β phosphorylation, and affects cell mesenchymal transition
Paper: Aging-associated interleukin-11 drives the molecular mechanism and targeted therapy of idiopathic pulmonary fibrosis. Jie Zhou, et al. Eur J Med Res. 2025;30(NA). PMC12220104, F2
Pathway figure: Activation of the IL-11 autocrine loop: TGFB acts on the TGFB receptor on the cell membrane, phosphorylating Smad2/3 in the cytoplasm
